Arsenic Trioxide
Oryctolagus cuniculus, Comparative Toxicogenomics Database, MeSH D000077237

Arsenic Trioxide results in increased expression of protein:
- CCL2, CXCL8, IL6, VCAM1 (PMID 22422340)
- BAX (PMID 12609071)

Arsenic Trioxide results in increased expression of mRNA:
- CCL2, CXCL8, IL6, SELP, VCAM1 (PMID 22422340)

Arsenic Trioxide results in decreased expression of protein:
- BCL2 (PMID 12609071)
- BIRC5 (PMID 23444241)

Interactions in context:
- [Sodium Fluoride co-treated with Arsenic Trioxide] results in increased expression of CCL2 protein (PMID 22422340)
- Sodium Fluoride inhibits the reaction [Arsenic Trioxide results in increased expression of CCL2 mRNA] (PMID 22422340)
- [Sodium Fluoride co-treated with Arsenic Trioxide] results in increased expression of CXCL8 protein (PMID 22422340)
- Sodium Fluoride inhibits the reaction [Arsenic Trioxide results in increased expression of CXCL8 mRNA] (PMID 22422340)
- Sodium Fluoride inhibits the reaction [Arsenic Trioxide results in increased expression of IL6 mRNA] (PMID 22422340)
- Sodium Fluoride inhibits the reaction [Arsenic Trioxide results in increased expression of SELP mRNA] (PMID 22422340)
- Arsenic Trioxide inhibits the reaction [Sodium Fluoride results in increased expression of VCAM1 protein] (PMID 22422340)
- Sodium Fluoride inhibits the reaction [Arsenic Trioxide results in increased expression of VCAM1 mRNA] (PMID 22422340)
- Sodium Fluoride inhibits the reaction [Arsenic Trioxide results in increased expression of VCAM1 protein] (PMID 22422340)

Effects on cell and tissue processes:
- Arsenic Trioxide results in increased positive regulation of apoptotic process, in Liver (PMID 23444241)
- Arsenic Trioxide results in increased wound healing, spreading of cells, in Ear (PMID 30317545)
